Mchr1 (MGI:MGI:2180756)
GO-CAM causal activity model. Organism: Mus musculus.

Annotated activities:
- Mchr1 has signaling receptor binding; input Sstr3; occurs in hippocampus CA1; occurs in neuron [PMID 23029470]
Other statements:
- Mchr1 (located in ciliary membrane (part of central nervous system neuron)) [PMID 22139371]
- Mchr1 (located in cilium) [PMID 28154160]
- Mchr1 (located in non-motile cilium (part of hypothalamus periventricular zone; part of neuron)) [PMID 23351594]
- Mchr1 (located in non-motile cilium (part of hypothalamus; part of neuron)) [PMID 23029470]
- Mchr1 (located in non-motile cilium (part of neuron; part of hippocampus CA1)) [PMID 23029470]
- Mchr1 (located in non-motile cilium (part of neuron; part of hippocampus CA1)) [PMID 23351594]
- Mchr1 (located in non-motile cilium (part of neuron; part of piriform cortex)) [PMID 23029470]
- Mchr1 (located in plasma membrane) [PMID 23029470]